Pathway figure: A hypothetical diagram of sirt4 gene regulation by serotonin (5-HT) in the preoptic area (POA) of intact adult, chronic citalopram (CIT) treated adult and aged animals
Paper: Aging and chronic administration of serotonin-selective reuptake inhibitor citalopram upregulate Sirt4 gene expression in the preoptic area of male mice. Dutt Way Wong, et al. Front Genet. 2015;6:281. PMC4584971, F6

Caption: A hypothetical diagram of sirt4 gene regulation by serotonin (5-HT) in the preoptic area (POA) of intact adult, chronic citalopram (CIT) treated adult and aged animals. (A) In the intact adult, sirt4 gene expression levels do not change; (B) in the chronic CIT treated adult, the inhibition of 5-HT re-uptake results in decreased presynaptic 5-HT content (pathway ①) or desensitization of postsynaptic receptors that could subsequently be less activated in the presence of normal, or even increased, synaptic 5-HT concentrations (pathway ②), either of which can result in decreased 5-HT neurotransmission and increased sirt4 gene expression; (C) in aged animals, the serotonergic system may be impaired by decreased 5-HT synthesis (pathway ③) or a decrease in postsynaptic 5-HT receptors (dotted receptor) (pathway ④) to explain sirt4 upregulation, or an unknown age related effect could increase sirt4 gene expression. These 5-HT signaling pathways could facilitate sirt4 gene expression in the POA leading to reproductive and cognitive failure. 5-HT receptors Desensitized 5-HT receptors Decrease 5-HT receptors 5-HT transporter re-uptake Inhibition of re-uptake increase No change in gene expression, ① decrease 5-HT neurotransmission, ② desensitized receptor, ③ decrease 5-HT neurotransmission, ④unknown age-related factors could activate sirt4 gene expression.
